Organism: Desulfovibrio desulfuricans G20
Source: RegPrecise 3
Regulator type: Transcription factor
Size: 12 genes in 9 operons
Method: comparative genomics reconstruction; positions are relative to the first gene's start codon

Regulated operons:
Operon flaG
  Site: TAAAGTGA-(11)-GTCGATAG at -85 (score 6.7)
  flaG (Dde_1710): flagellin FlaG, putative
Operon fliD-fliS
  Site: TAAAGTTC-(11)-GCCGATAA at -169 (score 8.5)
  fliD (Dde_1120): Flagellar hook-associated protein FliD
  fliS (Dde_1119): Flagellar biosynthesis protein FliS
Operon Dde_0639-flgM
  Sites: TAATGTTT-(11)-GCCGTTAA at -118 (score 7.2); TAAAGTTC-(11)-ACCGATAA at -49 (score 8)
  Dde_0639: hypothetical protein
  flgM (Dde_0638): negative regulator of flagellin synthesis FlgM
Operon flaD
  Site: TAAAGTAA-(11)-GCCGATAG at -135 (score 7.8)
  flaD (Dde_1570): flagellin, putative
Operon Dde_2399-Dde_2398
  Site: TAAAGTAA-(12)-GCCGAAAC at -89 (score 7.2)
  Dde_2399: hypothetical protein
  Dde_2398: conserved domain protein
Operon Dde_2384
  Site: TAAAGCCG-(11)-GCCGATAT at -90 (score 7.5)
  Dde_2384: response regulator receiver protein
Operon Dde_3018
  Site: TAAAGACA-(11)-GCCGATAT at -188 (score 7.5)
  Dde_3018: flagellin N-terminal domain-containing protein
Operon Dde_2382
  Site: TAAAGAAA-(11)-GCCGATTG at -84 (score 7)
  Dde_2382: conserved hypothetical protein
Operon cheA-2
  Site: TAAAGCTT-(12)-GCCGATCA at -105 (score 7.6)
  cheA-2 (Dde_1577): chemotaxis protein CheA

Regulon: FliA regulon
Biological process: Motility
Regulator family: Sigma70
Regulator locus tag: Dde_0383
Regulog: FliA - Desulfovibrionales
